Organism: Mus musculus

Ligands in cell-cell communication lists:
1. Shh (Sonic hedgehog protein): listed by CellTalkDB, ConnectomeDB2025; inferred from the human pair; PMID 28696225
2. Apoa1 (Apolipoprotein A-I): listed by NicheNet v1; predicted
3. Fgf1 (Fibroblast growth factor 1): listed by NicheNet v1; predicted
4. Lrrtm4 (Leucine-rich repeat transmembrane neuronal protein 4): listed by ConnectomeDB2025; inferred from the human pair; PMID 23911103

Receptor: Gpc6
Protein name: Glypican-6